Organism: not recorded

Reactions catalysed
2 all-trans-geranyl-geranyl diphosphate => prephytoene diphosphate + Pyrophosphate
prephytoene diphosphate => Pyrophosphate + Phytoene

Enzyme or complex: Phytoene synthase (Solyc08g007440.1) (Phytoene synthase, Solyc08g007440.1, UniProt K4CIN1)